1,2,7,8-tetrachlorodibenzo-p-dioxin
Oryctolagus cuniculus, Comparative Toxicogenomics Database, MeSH C445379

1,2,7,8-tetrachlorodibenzo-p-dioxin results in increased expression of mRNA:
- UGT1-6 (PMID 8068691)
